Pathway figure: POA isomers, digested sea buckthorn oil (SBO) and lovastatin on cholesterol synthesis, Rap1a activation, and insulin secretion
Paper: Comparative study of palmitoleic acid, sea buckthorn oil, and lovastatin in hepatocellular steatosis model. Marcin Szustak, et al. Sci Rep. 2026;16(NA). PMC12902076, F7

Caption: Effects of POA isomers, digested sea buckthorn oil (SBO) and lovastatin on cholesterol synthesis, Rap1a activation, and insulin secretion. The left panel outlines the pathway from HMG-CoA reductase (HMGCR) expression through the mevalonate pathway to cholesterol synthesis and subsequent Rap1a activation in liver cells. The right panel details how different concentrations of cPOA, tPOA, SBO, and Lovastatin influence the prenylation status and subcellular localization of Rap1a (cytosolic inactive vs. membrane-bound active form). The bottom section connects these molecular events to physiological outcomes, showing the impact on hepatic gluconeogenesis and pancreatic insulin secretion (created by BioRender.com)
